Reaction class: C1y-C1y:*-*:C1b+C1y+O2x-C1b+C1y+O2x
KEGG reaction class RC01780 (atom-type changes at the reaction centre, the different atoms and the matched atoms)

## Substrate-product pairs
GDP-mannose / GDP-L-gulose
Paromomycin / Paromomycin II
Neomycin B / Neomycin C
Lividomycin B / 5'''-epi-Lividomycin B

## Reactions
GDP-mannose <=> GDP-L-gulose (R07672)
Neomycin C <=> Neomycin B (R08904)
Paromomycin II <=> Paromomycin (R11286)
5'''-epi-Lividomycin B <=> Lividomycin B (R11288)

## Pathways
Ascorbate and aldarate metabolism (rn00053)
Amino sugar and nucleotide sugar metabolism (rn00520)
Neomycin, kanamycin and gentamicin biosynthesis (rn00524)
Metabolic pathways (rn01100)
Biosynthesis of secondary metabolites (rn01110)
Biosynthesis of nucleotide sugars (rn01250)

## Orthologs
GDP-D-mannose 3', 5'-epimerase [EC:5.1.3.18 5.1.3.-] (K10046)
neomycin C epimerase [EC:5.1.3.-] (K13557)
5'''-epimerase [EC:5.1.3.-] (K20588)
